Organisms with evidence: Alicycliphilus denitrificans, Azospira oryzae, Dechloromonas aromatica, Ideonella dechloratans, Pseudomonas chloritidismutans
Source: MetaCyc
The source copy stores no step order; order and directions below are inferred from shared metabolites.

Reaction steps:
1. chlorate + a reduced unknown electron carrier => chlorite + H2O + an oxidized unknown electron carrier + H+ (EC 1.97.1.1)
   enzyme: chlorate reductase [Ideonella dechloratans], encoded by clrA (P60068) + clrB (P60069) + clrC (P60000); cofactors: bis(guanylyl molybdopterin) cofactor, heme b
2. chlorite <=> oxygen + chloride (EC 1.13.11.49)
   enzyme: chlorite O2-lyase [Pseudomonas chloritidismutans], encoded by cld (B1AAM3); cofactors: heme b; inhibited by hydrogen cyanide, azide
   enzyme: chlorite O2-lyase [Dechloromonas agitata], encoded by cld (Q8KP26)

Genes (4): clrA, clrB, clrC, cld

This is the pathway chlorate reduction

Identifier: PWY-6529
Pathway class: Anaerobic Respiration
Expected taxonomic range: Bacteria
Key reactions: chlorate reductase
References: PMID 19233956, 20015627, 14735323, 19361444, 23559251, 16348537, 12957948

Summary:
General Background

Like fermentation, respiration is a process by which electrons are passed from an electron donor to a terminal electron acceptor. However, in respiration the electrons do not pass directly from the donor to the acceptor. Instead, they pass a number of membrane-bound electron carriers that function as a transport chain, passing the electrons from one to another in steps that follow the electrochemical gradients between the electron donor and the acceptor.

Each oxidized member of the electron transfer chain (which can be a flavoprotein, an electron-transfer quinone, a cytochrome, or other type of electron carrier) can be reduced by the reduced form of the preceding member, and the electrons flow through the chain all the way to the terminal acceptor, which could be oxygen in the case of aerobic respiration, or another type of molecule in anaerobic respiration.

Known terminal acceptors include organic compounds (fumarate, dimethyl sulfoxide, or trimethylamine N-oxide), or inorganic compounds (nitrate, nitrite, nitrous oxide, chlorate, perchlorate, oxidized manganese ions, ferric iron, gold, selenate, arsenate, sulfate and elemental sulfur).

During the process of electron transfer, a proton gradient is formed across the membrane due to three potential processes:

1. The use of some of the energy associated with the electron transfer for active pumping of protons out of the cell.

2. Exporting protons out of the cell during electron-to-hydrogen transfers.

3. Scalar reactions that consume protons inside the cell, or produce them outside the cell, without actually moving a proton from one compartment to another.

Upon passage of protons back into the cytoplasm, they drive multisubunit ATP synthase enzymes that generate ATP.

About This Pathway

(Per)chlorate-reducing bacteria use the highly oxidized chlorate ion as the sole electron acceptor for oxidation of organic matter. The reduction of chlorate occurs in a two-step reaction: chlorate reduction to chlorite, followed by the decomposition of the latter to chloride ions and oxygen. The second step is one of the rare occasions where molecular oxygen is formed in a metabolic reaction [other examples include photosynthesis, the detoxification of reactive oxygen species (see for example superoxide radicals degradation), and potentially the reaction catalyzed by "nitric oxide lyase" (see nitrite-dependent anaerobic methane oxidation)].

The two enzymes that catalyze chlorate reduction, chlorate reductase and chlorite O2-lyase, are periplasmic, and have been purified from several organisms [PMID 12957948, 19361444]. Electron transport from the bacterial inner membrane to the soluble periplasmic chlorate reductase is mediated by soluble c cytochromes [PMID 20015627], while additional c cytochromes present in the periplasm appear to serve as electron donors for the terminal oxidase [PMID 19233956].

The oxygen that is produced in the process is believed to be used by either terminal oxidases or by monooxygenases that attack hydrocarbons, enabling the organisms to use oxygen-requiring enzymes under anaerobic conditions [PMID 14735323].

Perchlorate and chlorate reduction has also been observed in the archaea. However, in those organisms chlorite is not enzymatically split into chloride and oxygen. Instead, it is eliminated by an interplay of abiotic and biotic redox reactions involving sulfur compounds [PMID 23559251].
